Caption: Illustrative fluxes in central metabolic predicted by geometric FBA for each growth condition: Control (black), NO3−-limited (NO3−, blue), PO43−-limited (PO43−, green) and SO42−-limited (SO42−, orange). The diagram included key reactions including the glycolysis, the carbon fixation through CO2-concentrating mechanism, the nonoxidative pentose phosphate pathway, the TCA cycle, and biosynthetic pathways of glycogen. Single and double-headed arrows indicate reactions assumed to be irreversible and reversible, respectively. Numbers labeled at the corresponding arrows show flux values in mmol/gDCW/h.
Paper: An Improved Genome-Scale Metabolic Model of Arthrospira platensis C1 (iAK888) and Its Application in Glycogen Overproduction. Amornpan Klanchui, et al. Metabolites. 2018 Dec;8(4):84. PMC6315860, F4
Pathway figure: Illustrative fluxes in central metabolic predicted by geometric FBA
